MNXR192566: adenosylcobinamide-GDP ribazoletransferase

Reaction: adenosylcob(III)inamide-GDP + 2-methyladenine ribotide phosphate = GMP + 2 H(+) + Coalpha-[alpha-(2-methyladenin-9-yl)]-Cobeta-adenosylcobamide 5'-phosphate
Mass and charge balanced.
Compounds:
- adenosylcob(III)inamide-GDP (MNXM1101279; chebi:60487), C68H95CoN21O21P2, charge -1, SMILES CC1=C2N3[C@H]([C@H](CC(N)=O)[C@@]2(C)CCC(=O)NC[C@@H](C)OP(=O)([O-])OP(=O)([O-])OC[C@H]2O[C@@H](N4C=NC5=C4N=C(N)NC5=O)[C@H](O)[C@@H]2O)[C@]2(C)[N+]4=C(C(C)=C5[N+]6=C(C=C7[N+](=C1[C@@H](CCC(N)=O)C7(C)C)[Co-2]364C[C@H]1O[C@@H](N3C=NC4=C3N=CN=C4N)[C@H](O)[C@@H]1O)[C@@H](CCC(N)=O)[C@]5(C)CC(N)=O)[C@@H](CCC(N)=O)[C@]2(C)CC(N)=O
- 2-methyladenine ribotide phosphate (MNXM1364283; metacycM:CPD-20851), C11H14N5O7P, charge -2, SMILES CC1=NC(N)=C2N=CN([C@H]3O[C@H](COP(=O)([O-])[O-])[C@@H](O)[C@H]3O)C2=N1
- GMP (MNXM1101285; chebi:58115), C10H12N5O8P, charge -2, SMILES NC1=NC2=C(N=CN2[C@@H]2O[C@H](COP(=O)([O-])[O-])[C@@H](O)[C@H]2O)C(=O)N1
- H(+) (MNXM1; mnx:PROTON), H, charge 1, SMILES [H+]
- Coalpha-[alpha-(2-methyladenin-9-yl)]-Cobeta-adenosylcobamide 5'-phosphate (MNXM818833; seedM:cpd33941), C69H95CoN21O20P2, charge -3, SMILES CC1=NC(N)=C2C(=N1)N1C=[N+]2[C@H]2O[C@H](COP(=O)([O-])[O-])[C@@H](OP(=O)([O-])O[C@H](C)CNC(=O)CC[C@]3(C)C4=C(C)C5=[N+]6C(=CC7=C(CCC(N)=O)[C@](C)(CC(N)=O)C8=C(C)C9=[N+]%10[C@@](C)([C@@H]([C@@H]3CC(N)=O)N4[Co-3]16%10(C[C@H]1O[C@@H](N3C=NC4=C(N)N=CN=C43)[C@H](O)[C@@H]1O)N78)[C@@](C)(CC(N)=O)[C@@H]9CCC(N)=O)C(C)(C)[C@@H]5CCC(N)=O)[C@H]2O
EC numbers: 2.7.8.26 (adenosylcobinamide-GDP ribazoletransferase)

The same reaction in each source database:
- MetaCyc RXN-19318: adenosylcobinamide-GDP + 2-methyladenine ribotide phosphate => Coalpha-[alpha-(2-methyladenin-9-yl)]-Cobeta-adenosylcobamide 5'-phosphate + GMP + H+
- ModelSEED rxn47436: Adenosylcobinamide-GDP + 2-methyladenine ribotide phosphate = H+ + GMP + Coalpha-[alpha-(2-methyladenin-9-yl)]-Cobeta-adenosylcobamide 5'-phosphate
